PRDX1: pathway-derived functional interactions
Reactome functional interaction network. Organism: Homo sapiens.

- PRDX1 acts on [catalysis] TXN.
- PRDX1 is acted on by [catalysis] CDK5, CDK5R1, SRXN1.
- PRDX1 is functionally linked, without direction, to [same complex, shared input] AR, SESN1, SESN2.